chromium mesoporphyrin
Homo sapiens, Comparative Toxicogenomics Database, MeSH C427471

Chromium mesoporphyrin results in decreased activity of protein:
- HMOX1 (PMID 18178725)

Interactions in context:
- chromium mesoporphyrin inhibits the reaction [Curcumin inhibits the reaction [TNF protein results in increased expression of ICAM1 protein]] (PMID 17973899)
